7-oxotaurolithocholate (cpd37747) in ModelSEED biochemistry

formula C26H42NO6S, charge -1; SMILES C[C@H](CCC(=O)NCCS(=O)(=O)[O-])[C@H]1CC[C@H]2[C@@H]3C(=O)C[C@@H]4C[C@H](O)CC[C@]4(C)[C@H]3CC[C@]12C; InChIKey QNRIYEYAHVEGQJ-SWQVIYSDSA-M

Synonyms: 2-[(3alpha-hydroxy-7,24-dioxo-5beta-cholan-24-yl)amino]ethane-1-sulfonate; 2-{[(3alpha,5beta)-3-hydroxy-7,24-dioxocholan-24-yl]amino}ethane-1-sulfonate; 7-ketotaurolithocholate; N-(3alpha-hydroxy-7-oxo-5beta-cholan-24-oyl)taurine(1-)

ChEBI 137724

Formed in:
- NAD + Taurochenodeoxycholate <=> NADH + H+ + 7-oxotaurolithocholate (rxn53576)
- NADP + Taurochenodeoxycholate <=> NADPH + H+ + 7-oxotaurolithocholate (rxn55779)
- NADP + Tauroursodeoxycholic acid <=> NADPH + H+ + 7-oxotaurolithocholate (rxn56637)